Participants:
- 3-sulfino-L-alanine [3-sulfino-L-alanine(1−)] (outside): CHEBI:61085; formula C3H6NO4S, charge -1; SMILES [NH3+][C@@H](CS(=O)[O-])C(=O)[O-]
- L-aspartate [L-aspartate(1−)] (inside): CHEBI:29991; formula C4H6NO4, charge -1; SMILES [NH3+][C@@H](CC(=O)[O-])C(=O)[O-]
- 3-sulfino-L-alanine [3-sulfino-L-alanine(1−)] (inside): CHEBI:61085; formula C3H6NO4S, charge -1; SMILES [NH3+][C@@H](CS(=O)[O-])C(=O)[O-]
- L-aspartate [L-aspartate(1−)] (outside): CHEBI:29991; formula C4H6NO4, charge -1; SMILES [NH3+][C@@H](CC(=O)[O-])C(=O)[O-]
Reaction SMILES (left to right): [NH3+][C@@H](CS(=O)[O-])C(=O)[O-].[NH3+][C@@H](CC(=O)[O-])C(=O)[O-]>>[NH3+][C@@H](CS(=O)[O-])C(=O)[O-].[NH3+][C@@H](CC(=O)[O-])C(=O)[O-]
Status: approved, transport across a membrane, chemically balanced.

Enzymes curated in Swiss-Prot (8 proteins, 5 organisms):
- Rattus norvegicus (Rat): Slc25a12, Electrogenic aspartate/glutamate antiporter SLC25A12, mitochondrial (F1LX07; experimental; PMID:486467); Slc25a13, Electrogenic aspartate/glutamate antiporter SLC25A13, mitochondrial (F1LZW6; experimental; PMID:486467)
- Homo sapiens (Human): SLC25A12, Electrogenic aspartate/glutamate antiporter SLC25A12, mitochondrial (O75746; by similarity); SLC25A13, Electrogenic aspartate/glutamate antiporter SLC25A13, mitochondrial (Q9UJS0; by similarity)
- Macaca fascicularis (Crab-eating macaque) (Cynomolgus monkey): SLC25A13, Electrogenic aspartate/glutamate antiporter SLC25A13, mitochondrial (Q8HXW2; by similarity)
- Mus musculus (Mouse): Slc25a12, Electrogenic aspartate/glutamate antiporter SLC25A12, mitochondrial (Q8BH59; by similarity); Slc25a13, Electrogenic aspartate/glutamate antiporter SLC25A13, mitochondrial (Q9QXX4; by similarity)
- Pongo abelii (Sumatran orangutan) (Pongo pygmaeus abelii): SLC25A12, Electrogenic aspartate/glutamate antiporter SLC25A12, mitochondrial (Q5RBC8; by similarity)

Literature: PMID:11566871, PMID:486467

These participants make up RHEA:70975: 3-sulfino-L-alanine(out) + L-aspartate(in) = 3-sulfino-L-alanine(in) + L-aspartate(out)
